Organism: Escherichia coli O7:K1 (strain IAI39 / ExPEC)

Sub-pathway: (R)-pantoate from 3-methyl-2-oxobutanoate
Step 1 of 2: 3-methyl-2-oxobutanoate hydroxymethyltransferase, gene panB (ECIAI39_0135), UniProt B7NI94, EC 2.1.2.11
  (6R)-5,10-methylene-5,6,7,8-tetrahydrofolate + 3-methyl-2-oxobutanoate + H2O = 2-dehydropantoate + (6S)-5,6,7,8-tetrahydrofolate [RHEA:11824]
  Cofactors: Mg(2+)
  Location: Cytoplasm
  Evidence for the pathway: by sequence model

Sub-pathway: beta-alanine from L-aspartate
Step 1 of 1: Aspartate 1-decarboxylase, gene panD (ECIAI39_0131), UniProt B7NI91, EC 4.1.1.11
  L-aspartate + H(+) = beta-alanine + CO2 [RHEA:19497]
  Cofactors: pyruvate
  Location: Cytoplasm
  Evidence for the pathway: by sequence model

Sub-pathway: (R)-pantothenate from (R)-pantoate and beta-alanine
Step 1 of 1: Pantothenate synthetase, gene panC (ECIAI39_0134), UniProt B7NI93, EC 6.3.2.1
  (R)-pantoate + beta-alanine + ATP = (R)-pantothenate + AMP + diphosphate + H(+) [RHEA:10912]
  Location: Cytoplasm
  Evidence for the pathway: by sequence model

Pathway: (R)-pantothenate biosynthesis (cofactor biosynthesis) in Escherichia coli O7:K1 (strain IAI39 / ExPEC).
